The intestinal cholinergic anti‐inflammatory pathway
The intestinal cholinergic anti‐inflammatory pathway. Gera Goverse, et al. J Physiol. 2016 Oct 15;594(20):5771-5780. PMC5063935, F1

The gastrointestinal tract has extensive innervation provided by the enteric nervous system and by extrinsic fibres from the sympathetic and parasympathetic nervous system. A, schematic representation of the intestinal wall with its different layers, showing the distribution of the intrinsic and extrinsic innervation and their relationship with the intestinal immune cells. Parasympathetic efferent fibres innervate the intestinal wall by contacting exclusively the enteric neurons located in the myenteric plexus region. Instead, sympathetic efferent fibres are also in direct contact with the mucosa and with intestinal immune cells located in the submucosal and mucosal compartment. B, in the mucosal villi, several immune cells such as macrophages, dendritic cells and T cells are affected by the release of neurotransmitters, such as ACh, produced by neuronal fibres. C, in the myenteric plexus, close proximity between enteric neurons and resident macrophages has been described in several publications. Based on anatomical and functional evidence, it has been hypothesized that secretion of ACh by cholinergic enteric neurons influences the phenotype of resident macrophages resulting in inhibition of TNF‐α and induction of regulatory T cells.
